Organism: Bacillus subtilis 168
Source: SubtiWiki

Genes in order:
1. hbuT (BSU_39000): transporter for 3-hydroxybutyrate
2. scoA (BSU_38990): succinyl CoA:3-oxoacid CoA-transferase (subunit A)
3. scoB (BSU_38980): succinyl CoA:3-oxoacid CoA-transferase (subunit B)
4. yxjF (BSU_38970): 3-hydroxybutyrate dehydrogenase

Repressed by: ccpA
Sigma factor: sigE

Operon: hbuT to yxjF operon
